MNXR121036: reaction in the MetaNetX namespace

Reaction: NADH (MNXM10) + H(+) (MNXM1) + methyl tert-butyl ether (MNXM61811) + O2 (MNXM735438) = tert-butoxymethanol (MNXM163585) + NAD(+) (MNXM8) + H2O (WATER)
Mass and charge balanced.
Compounds:
- NADH (MNXM10; chebi:57945), C21H27N7O14P2, charge -2, SMILES NC(=O)C1=CN([C@@H]2O[C@H](COP(=O)([O-])OP(=O)([O-])OC[C@H]3O[C@@H](N4C=NC5=C4N=CN=C5N)[C@H](O)[C@@H]3O)[C@@H](O)[C@H]2O)C=CC1
- H(+) (MNXM1; mnx:PROTON), H, charge 1, SMILES [H+]
- methyl tert-butyl ether (MNXM61811; chebi:27642), C5H12O, charge 0, SMILES COC(C)(C)C
- O2 (MNXM735438; chebi:15379), O2, charge 0, SMILES O=O
- tert-butoxymethanol (MNXM163585; metacycM:CPD-19043), C5H12O2, charge 0, SMILES CC(C)(C)OCO
- NAD(+) (MNXM8; chebi:57540), C21H26N7O14P2, charge -1, SMILES NC(=O)C1=CC=C[N+]([C@@H]2O[C@H](COP(=O)([O-])OP(=O)([O-])OC[C@H]3O[C@@H](N4C=NC5=C4N=CN=C5N)[C@H](O)[C@@H]3O)[C@@H](O)[C@H]2O)=C1
- H2O (WATER; mnx:WATER), H2O, charge 0, SMILES [H]O[H]
EC numbers: 1.14.13.M36

The same reaction in each source database:
- MetaCyc RXN-17612: methyl tert-butyl ether + dioxygen + NADH + H+ => tert-butoxymethanol + H2O + NAD+
- ModelSEED rxn45468: NADH + O2 + H+ + tert-Butyl methyl ether = H2O + NAD + tert-butoxymethanol
